Pathway figure: Mechanobiology of Endothelial-to-Mesenchymal Transition in Cardiovascular Disease
Paper: The Mechanobiology of Endothelial-to-Mesenchymal Transition in Cardiovascular Disease. Shahrin Islam, et al. Front Physiol. 2021;12:734215. PMC8458763, F5
Possible Homo sapiens genes, matched automatically to the figure's text: PIEZO1, SMAD2, ANXA2
Possible Mus musculus genes, matched automatically to the figure's text: Piezo1, Smad2, Anxa2

Caption: Disturbed flow (d-flow), EndMT, and plaque stability in atherosclerosis. (A) d-flow that occurs at the lesser curvature of the aortic arch is atherogenic, whereas stable flow typically presents in the descending aorta is atheroprotective (EndICLT). (B) The mechanosensor Piezo1 is crucial to the differential responses to these hemodynamic profiles. In response to d-flow, Piezo1 activates the NF-κB pathway, which is known to be important to inflammation-mediated EndMT. In addition to EndMT, d-flow also activates of endothelial-to-immune-cell-like transition. The mechanosensor Alk5 and associated protein Shc have been directly linked to activation of Smad-2 mediated EndMT pathways in response to d-flow in atherosclerosis. (C) EndMT can contribute to both plaque instability and plaque stability depending on whether EndMT results in transition of ECs to fibroblast-like cell types with increased matrix metalloproteinase expression or to myofibroblasts.
